trichogalactin biosynthetic gene cluster (FunBGCs FBGC00772)

Organism: Trichoderma harzianum T6776

Genes, in cluster order
- trgA (THAR02_09420; KKO98470.1): polyketide synthase TrgA

References: PMID 39714375